Caption: Enzymatic reactions catalyzed by PLD. PLD is associated with membrane receptors including G-protein coupled receptors (GPCR), receptor tyrosine kinases, or integrins, which all activate PLD. Shown is GPCR-coupled PLD, which, upon activation under physiological conditions, hydrolyzes phosphatidylcholine (PC) to produce choline and phosphatidic acid (PA), a lipid second messenger that binds and activates several signaling molecules including RAF, Akt, mTOR, and p70S6K and stimulates several cell functions including proliferation, cell trafficking, and cell survival. The PLD signaling pathway is disrupted by ethanol, which competes with water leading to the formation of phosphatidylethanol (PEth) at the expenses of phosphatidic acid, therefore, inhibiting phosphatidic acid-activated signaling and functions.
Paper: Glia and Neurodevelopment: Focus on Fetal Alcohol Spectrum Disorders. Marina Guizzetti, et al. Front Pediatr. 2014;2:123. PMC4227495, Figure 1
Pathway figure: Enzymatic reactions catalyzed by PLD
